# Fostamatinib Predicted Metabolism Pathway (PW176422)

Organism: Homo sapiens
Category: Metabolic

## Proteins
Cytochrome P450 3A4 (CYP3A4, P08684)

## Compounds and other labels in the diagram
Liver

## Description
Metabolites of Fostamatinib are predicted with biotransformer.

## References
PMID 35536252